GMP biosynthesis in Wolbachia pipientis subsp. Culex pipiens (strain wPip)

Class: Purine metabolism

Sub-pathway: GMP from XMP (L-Gln route)
Step 1 of 1: GMP synthase [glutamine-hydrolyzing], gene guaA (WP0492), UniProt B3CPU7, EC 6.3.5.2
  XMP + L-glutamine + ATP + H2O = GMP + L-glutamate + AMP + diphosphate + 2 H(+) [RHEA:11680]
  Evidence for the pathway: by sequence model
